MNXR113522: 1-deoxy-11beta-hydroxypentalenate:NAD+ oxidoreductase

Reaction: NADH + H(+) + 1-deoxy-11-oxopentalenate = NAD(+) + 1-deoxy-11beta-hydroxypentalenate
Mass and charge balanced.
Compounds:
- NADH (MNXM10; chebi:57945), C21H27N7O14P2, charge -2, SMILES NC(=O)C1=CN([C@@H]2O[C@H](COP(=O)([O-])OP(=O)([O-])OC[C@H]3O[C@@H](N4C=NC5=C4N=CN=C5N)[C@H](O)[C@@H]3O)[C@@H](O)[C@H]2O)C=CC1
- H(+) (MNXM1; mnx:PROTON), H, charge 1, SMILES [H+]
- 1-deoxy-11-oxopentalenate (MNXM7994; chebi:70780), C15H19O3, charge -1, SMILES C[C@@H]1C(=O)C[C@H]2C(C(=O)[O-])=C[C@@H]3CC(C)(C)C[C@]312
- NAD(+) (MNXM8; chebi:57540), C21H26N7O14P2, charge -1, SMILES NC(=O)C1=CC=C[N+]([C@@H]2O[C@H](COP(=O)([O-])OP(=O)([O-])OC[C@H]3O[C@@H](N4C=NC5=C4N=CN=C5N)[C@H](O)[C@@H]3O)[C@@H](O)[C@H]2O)=C1
- 1-deoxy-11beta-hydroxypentalenate (MNXM9677; chebi:70779), C15H21O3, charge -1, SMILES C[C@@H]1[C@H](O)C[C@H]2C(C(=O)[O-])=C[C@@H]3CC(C)(C)C[C@]312
EC numbers: 1.1.1.340 (1-deoxy-11beta-hydroxypentalenate dehydrogenase); 1.14.13.-

The same reaction in each source database:
- KEGG R10156 (1-deoxy-11beta-hydroxypentalenate:NAD+ oxidoreductase): 1-Deoxy-11beta-hydroxypentalenate + NAD+ <=> 1-Deoxy-11-oxopentalenate + NADH + H+
- MetaCyc RXN-12658: 1-deoxy-11beta-hydroxypentalenate + NAD+ => 1-deoxy-11-oxopentalenate + NADH + H+
- Rhea 34559: 1-deoxy-11beta-hydroxypentalenate + NAD(+) = 1-deoxy-11-oxopentalenate + NADH + H(+)
- ModelSEED rxn23086 (11beta-hydroxy-1-deoxypentalante dehydrogenase; RXN-12658.c): NAD + 11beta-hydroxy-1-deoxypentalenate = NADH + H+ + 1-deoxy-11-oxopentalenate
- ModelSEED rxn40045 (1-deoxy-11beta-hydroxypentalenate:NAD+ oxidoreductase): NAD + 1-Deoxy-11beta-hydroxypentalenate = NADH + H+ + 1-Deoxy-11-oxopentalenate
